Reaction: 1,2-Diacyl-sn-glycerol(16:0/20:5(5Z,8Z,11Z,14Z,17Z)) (MNXM1091517) + Phosphatidylethanolamine(22:6(4Z,7Z,10Z,13Z,16Z,19Z)/20:5(5Z,8Z,11Z,14Z,17Z)) (MNXM1093920) = 1-22:6(4Z,7Z,10Z,13Z,16Z,19Z)-2-lysophosphatidylethanolamine (MNXM1091658) + Triacylglycerol (16:0/20:5(5Z,8Z,11Z,14Z,17Z)/20:5(5Z,8Z,11Z,14Z,17Z)) (MNXM1094184)
Not balanced or not checked.
Compounds:
- 1,2-Diacyl-sn-glycerol(16:0/20:5(5Z,8Z,11Z,14Z,17Z)) (MNXM1091517; biggM:12dgr160205n3)
- Phosphatidylethanolamine(22:6(4Z,7Z,10Z,13Z,16Z,19Z)/20:5(5Z,8Z,11Z,14Z,17Z)) (MNXM1093920; biggM:pe226n3205n3)
- 1-22:6(4Z,7Z,10Z,13Z,16Z,19Z)-2-lysophosphatidylethanolamine (MNXM1091658; biggM:1agpe226)
- Triacylglycerol (16:0/20:5(5Z,8Z,11Z,14Z,17Z)/20:5(5Z,8Z,11Z,14Z,17Z)) (MNXM1094184; biggM:tag160205n3205n3)

The same reaction in each source database:
- BiGG: 1-22:6(4Z,7Z,10Z,13Z,16Z,19Z)-2-lysophosphatidylethanolamine + Triacylglycerol (16:0/20:5(5Z,8Z,11Z,14Z,17Z)/20:5(5Z,8Z,11Z,14Z,17Z)) = 1,2-Diacyl-sn-glycerol(16:0/20:5(5Z,8Z,11Z,14Z,17Z)) + Phosphatidylethanolamine(22:6(4Z,7Z,10Z,13Z,16Z,19Z)/20:5(5Z,8Z,11Z,14Z,17Z))

Names: Phospholipid: diacylglycerol acyltransferase (16:0/20:5(5Z,8Z,11Z,14Z,17Z)/20:5(5Z,8Z,11Z,14Z,17Z))

Source identifiers: BiGG PLDAGAT_PALM_EPA_EPA_PE_15_c
MetaNetX MNXR161929
